Left side:
- N(6),N(6),N(6)-trimethyl-L-lysyl(27)-[histone H3]: GENERIC:15535; reactive part N(6),N(6),N(6)-trimethyl-L-lysine residue (CHEBI:61961, position 27)
- 2-oxoglutarate [2-oxoglutarate(2−)]: CHEBI:16810; formula C5H4O5, charge -2; SMILES O=C([O-])CCC(=O)C(=O)[O-]
- O2 [dioxygen]: CHEBI:15379; formula O2, charge 0; SMILES O=O
Right side:
- N(6),N(6)-dimethyl-L-lysyl(27)-[histone H3]: GENERIC:15539; reactive part N(6),N(6)-dimethyl-L-lysine residue (CHEBI:61976, position 27)
- formaldehyde: CHEBI:16842; formula CH2O, charge 0; SMILES C=O
- succinate [succinate(2−)]: CHEBI:30031; formula C4H4O4, charge -2; SMILES O=C([O-])CCC(=O)[O-]
- CO2 [carbon dioxide]: CHEBI:16526; formula CO2, charge 0; SMILES O=C=O
Reaction SMILES (left to right): *N[C@@H](CCCC[N+](C)(C)C)C(*)=O.O=C([O-])CCC(=O)C(=O)[O-].O=O>>*N[C@@H](CCCC[NH+](C)C)C(*)=O.[H]C([H])=O.O=C([O-])CCC(=O)[O-].O=C=O
Status: approved, chemically balanced.

Enzymes curated in Swiss-Prot (4 proteins, 1 organisms):
- Arabidopsis thaliana (Mouse-ear cress): JMJ13, Lysine-specific demethylase JMJ13 (F4KIX0; physiological direction left-to-right; experimental; PMID:30899015); JMJ32, Lysine-specific demethylase JMJ32 (Q0WVR4; physiological direction left-to-right; experimental; PMID:25267112); ELF6, Lysine-specific demethylase ELF6 (Q6BDA0; physiological direction left-to-right; experimental; PMID:25219852, PMID:33107825); REF6, Lysine-specific demethylase REF6 (Q9STM3; physiological direction left-to-right; experimental; PMID:33107825)

Literature: PMID:17825402, PMID:17761849, PMID:18003914, PMID:17851529, PMID:17923864

These participants make up RHEA:60228: N(6),N(6),N(6)-trimethyl-L-lysyl(27)-[histone H3] + 2-oxoglutarate + O2 = N(6),N(6)-dimethyl-L-lysyl(27)-[histone H3] + formaldehyde + succinate + CO2
Cross-references: MetaCyc RXN-20624
Comment: RHEA:60228 part of RHEA:60224
Specific form of: N(6),N(6),N(6)-trimethyl-L-lysyl-[protein] + 2-oxoglutarate + O2 = N(6),N(6)-dimethyl-L-lysyl-[protein] + formaldehyde + succinate + CO2 (RHEA:61952)
